stearate biosynthesis IV

Organism: Arabidopsis thaliana
Source: AraCyc PMN 17

Steps:
1. a palmitoyl-[acp] + a malonyl-[acp] + H+ => a 3-oxooctadecanoyl-[acp] + CO2 + a soluble [acyl-carrier protein] (EC 2.3.1.41; RXN-9632)
   no enzyme is linked to this step in the database
2. a 3-oxooctadecanoyl-[acp] + NADPH + H+ => a (3R)-3-hydroxyoctadecanoyl-[acp] + NADP+ (EC 1.1.1.100; RXN-9633)
   enzyme: (R)-3-hydroxystearoyl-[acyl-carrier-protein]:NADP+ oxidoreductase, encoded by AT1G24360.1
3. a (3R)-3-hydroxyoctadecanoyl-[acp] => a (2E)-octadec-2-enoyl-[acp] + H2O (EC 4.2.1.59; RXN-9634)
   no enzyme is linked to this step in the database
4. a (2E)-octadec-2-enoyl-[acp] + NADPH + H+ => a stearoyl-[acp] + NADP+ (EC 1.3.1.104; RXN-22455)
   no enzyme is linked to this step in the database
5. a stearoyl-[acp] + H2O => stearate + a soluble [acyl-carrier protein] + H+ (EC 3.1.2.14; RXN-9548)
   no enzyme is linked to this step in the database
6. stearate + coenzyme A + ATP => stearoyl-CoA + AMP + pyrophosphate (EC 6.2.1.3; RXN-16380)
   no enzyme is linked to this step in the database

Genes (1): AT1G24360

Identifier: PWY-8280
Pathway class: Stearate Biosynthesis
Linked pathways: a palmitoyl-[acp] -> palmitate biosynthesis III; palmitate -> palmitate biosynthesis II (type II fatty acid synthase)
References: PMID 16477801, 4831331, 29400320

Summary:
Stearate is a saturated fatty acid that occurs in many animal and vegetable fats and oils. It is an important constituent of milk fats, lard, and cocoa and shea butters. Stearate was first described by Michel Eugene Chevreul in 1823, and its name comes from Greek for "hard fat", reflecting the fact that stearate forms a waxy solid [PMID 16477801]. De novo plant fatty acid synthesis occurs primarily in plastids and chloroplasts (it was shown that at least in Arabidopsis fatty acid synthesis also occurs in the mitochondria). The process involves a series of reactions catalyzed by fatty acid synthase (FAS) complexes that provoke the condensation of a malonyl-[acp] and an acyl-[acyl-carrier protein] (see fatty acid elongation--saturated). In animals the last [acp]-bound intermediate appears to be palmitoyl-[acp], and elongation to stearate proceeds via CoA-bound intermediates in the ER (see stearate biosynthesis I (animals)). In bacteria and plants elongation to stearate appears to continue via [acp]-bound intermediates, and stearoyl-[acp] has been detected in many species [PMID 4831331]. The difference between this pathway and the one described at palmitate biosynthesis II (type II fatty acid synthase) is the vreplacement of the NADH-dependent EC 1.3.1.9 with the NADPH-dependent EC 1.3.1.104. Some organisms, such as Porphyromonas gingivalis, only have NADPH-dependent enzymes [PMID 29400320].
